Reaction: NADH + H+ + D-Xylose <-> NAD+ + Xylitol (SABIO-RK)

Candida intermedia: aldehyde reductase (EC 1.1.1.21). Source: Multiple forms of xylose reductase in Candida intermedia: comparison of their functional properties using quantitative structure-activity relationships, steady-state kinetic analysis, and pH studies (PMID 14690376).
  NADH + D-Xylose + H+ => Xylitol + NAD+; rate law Sequential ordered Bi Bi; pH 7, 25 °C; concentration(D-Xylose) 0.02 to 0.2 M, concentration(NADH) 1e-05 to 0.000205 M, Kd(NADH) 8.1e-06 ± 9e-07 M, kcat 16 ± 1 s^-1, Km(D-Xylose) 0.03 ± 0.008 M, Keq 220, kcat/Km(D-Xylose) 530 ± 114 M^-1 s^-1, Km(NADH) 3e-05 ± 6e-06 M
  Xylitol + NAD+ => NADH + D-Xylose + H+; rate law Sequential ordered Bi Bi; pH 7, 25 °C; kcat/Km(Xylitol) 23 ± 2 M^-1 s^-1, concentration(Xylitol) 0.02 to 0.94 M, kcat 0.9 ± 0.02 s^-1, Km(NAD+) 3.7e-05 ± 5e-06 M, Km(Xylitol) 0.04 ± 0.005 M, concentration(NAD+) 3.8e-05 to 0.0006 M, Kd(NAD+) 7.4e-05 ± 2.2e-05 M, Keq 220
  Xylitol + NAD+ => H+ + NADH + D-Xylose; rate law Competitive inhibition; pH 7, 25 °C; Ki(NADH) 8e-06 ± 1e-06 M
  H+ + D-Xylose + NADH => NAD+ + Xylitol; rate law Competitive inhibition; pH 7, 25 °C; Ki(NAD+) 0.0001 M
  NADH + H+ + D-Xylose => NAD+ + Xylitol; rate law Michaelis-Menten; pH 7, 25 °C; concentration(NADH) 0.00022 M, kcat 16.9 s^-1, Km(D-Xylose) 1e-05 M, kcat/Km(D-Xylose) 1.69e+06 M^-1 s^-1
  D-Xylose + H+ + NADH => Xylitol + NAD+; pH 5 to 9.5, kcat/Km(D-Xylose) 331 ± 39 M^-1 s^-1, concentration(D-Xylose) 2e-05 to 0.0002 M, concentration(NADH) 0.0002 to 0.00025 M, pKa 9.5 ± 0.5
Candida tenuis: aldehyde reductase (EC 1.1.1.21).
  D-Xylose + H+ + NADH => NAD+ + Xylitol; rate law Sequential Bi Bi; recombinant; pH 7, 25 °C; concentration(NADH) 0 to 0.0003 M, Ki(NADH) 1.9e-05 M, concentration(D-Xylose) 0 to 1.5 M, concentration(unknown compound) 5e-06 to 1e-05 M, Km(D-Xylose) 0.142 M, kcat 11 s^-1, unknown(NADH) 4e+06 M^-2 s^-1, Km(NADH) 3.8e-05 M
  H+ + D-Xylose + NADH => Xylitol + NAD+; rate law Michaelis-Menten; recombinant; pH 7, 25 °C; kcat 12.4 s^-1, kcat/Km(D-Xylose) 136 M^-1 s^-1, Km(D-Xylose) 0.091 M
  NAD+ + Xylitol => D-Xylose + H+ + NADH; rate law Michaelis-Menten; recombinant; pH 7, 25 °C; kcat/Km(Xylitol) 3.3 M^-1 s^-1, concentration(unknown compound) 5e-07 to 1.15e-05 M, Km(Xylitol) 0.334 M, kcat 1.1 s^-1
  NADH + D-Xylose + H+ => Xylitol + NAD+; rate law Michaelis-Menten; recombinant; pH 7, 25 °C; kcat 12.4 s^-1, Km(NADH) 3.9e-05 M
Candida tenuis: aldehyde reductase (EC 1.1.1.21), XYL1 (O74237). Source: The coenzyme specificity of Candida tenuis xylose reductase (AKR2B5) explored by site-directed mutagenesis and X-ray crystallography (PMID 15320875).
  D-Xylose + H+ + NADH => Xylitol + NAD+; Ki(NADH) 0.000352 M, Km(D-Xylose) 0.229 M, concentration(D-Xylose) 0 to 1.5 M, unknown(NADH) 2e+05 M^-2 s^-1, kcat 19 s^-1, concentration(NADH) 0 to 0.0003 M, Km(NADH) 0.00038 M, concentration(Enzyme) 5e-06 to 1e-05 M
  D-Xylose + H+ + NADH => Xylitol + NAD+; kcat 8 s^-1, concentration(Enzyme) 5e-06 to 1e-05 M, Km(NADH) 2.1e-05 M, concentration(NADH) 0 to 0.0003 M, Ki(NADH) 4e-06 M, Km(D-Xylose) 0.054 M, unknown(NADH) 3.7e+07 M^-2 s^-1, concentration(D-Xylose) 0 to 1.5 M
Candida tenuis: aldehyde reductase (EC 1.1.1.21), XYL1 (O74237). Source: Electrostatic stabilization in a pre-organized polar active site: the catalytic role of Lys-80 in Candida tenuis xylose reductase (AKR2B5) probed by site-directed mutagenesis and functional complementation studies (PMID 15799715).
  NADH + H+ + D-Xylose => NAD+ + Xylitol; rate law Michaelis-Menten; recombinant; pH 7, 25 °C; concentration(NADH) 0.00023 M, concentration(unknown compound) 3e-08 to 1.7e-07 M, Km(D-Xylose) 0.091 M, Kd(NADH) 2.3e-05 M, Keq 421, kcat 12.4 s^-1, kcat/Km(D-Xylose) 136 M^-1 s^-1
  D-Xylose + H+ + NADH => Xylitol + NAD+; concentration(Enzyme) 2e-06 to 1.8e-05 M, Keq 153, concentration(NADH) 0.00023 M, Kd(NADH) 5.1e-05 M, kcat 0.0017 s^-1, kcat/Km(D-Xylose) 0.00094 M^-1 s^-1, Km(D-Xylose) 1.818 M
  D-Xylose + NADH + H+ => Xylitol + NAD+; Kd(NADH) 3.9e-05 M, concentration(Enzyme) 2e-06 to 1.8e-05 M, kcat/Km(D-Xylose) 0.0106 M^-1 s^-1, concentration(NADH) 0.00023 M
  Xylitol + NAD+ => NADH + H+ + D-Xylose; rate law Michaelis-Menten; recombinant; pH 7, 25 °C; Km(Xylitol) 0.334 M, Keq 421, kcat 1.1 s^-1, concentration(NAD+) 0.0006 M, Kd(NAD+) 0.000234 M, kcat/Km(Xylitol) 3300 M^-1 s^-1, concentration(unknown compound) 3e-08 to 1.7e-07 M
  Xylitol + NAD+ => H+ + NADH + D-Xylose; kcat/Km(Xylitol) 0.0029 M^-1 s^-1, Keq 153, concentration(NAD+) 0.0006 M, Kd(NAD+) 2.4e-05 M, concentration(Enzyme) 2e-06 to 1.8e-05 M
  Xylitol + NAD+ => NADH + H+ + D-Xylose; Kd(NAD+) 0.000923 M, concentration(NAD+) 0.0006 M, concentration(Enzyme) 2e-06 to 1.8e-05 M
  H+ + D-Xylose + NADH => Xylitol + NAD+; activated by Methylamine; Km(Methylamine) 1.49 M, concentration(Methylamine) 0.02 to 0.5 M, concentration(D-Xylose) 0.5 M, kcat 0.097 s^-1, kcat/Km(Methylamine) 0.065 M^-1 s^-1, concentration(NADH) 0.00023 M, concentration(Enzyme) 2e-06 to 1.8e-05 M
  H+ + D-Xylose + NADH => Xylitol + NAD+; activated by Ethylamine; Km(Ethylamine) 0.51 M, concentration(D-Xylose) 0.5 M, concentration(Enzyme) 2e-06 to 1.8e-05 M, concentration(Ethylamine) 0.02 to 0.5 M, concentration(NADH) 0.00023 M, kcat 0.058 s^-1, kcat/Km(Ethylamine) 0.11 M^-1 s^-1
  H+ + D-Xylose + NADH => NAD+ + Xylitol; activated by Propylamine; kcat 0.028 s^-1, concentration(D-Xylose) 0.5 M, Km(Propylamine) 0.23 M, concentration(NADH) 0.00023 M, concentration(Propylamine) 0.02 to 0.5 M, concentration(Enzyme) 2e-06 to 1.8e-05 M, kcat/Km(Propylamine) 0.12 M^-1 s^-1
  D-Xylose + H+ + NADH => Xylitol + NAD+; activated by Ethanolamine; kcat 0.0011 s^-1, concentration(Ethanolamine) 0.02 to 0.5 M, concentration(NADH) 0.00023 M, concentration(Enzyme) 2e-06 to 1.8e-05 M, Km(Ethanolamine) 0.68 M, kcat/Km(Ethanolamine) 0.0016 M^-1 s^-1, concentration(D-Xylose) 0.5 M
  NADH + D-Xylose + H+ => NAD+ + Xylitol; activated by NH3; concentration(NADH) 0.00023 M, Km(Ammonia) 0.41 M, concentration(Ammonia) 0.02 to 0.5 M, concentration(Enzyme) 2e-06 to 1.8e-05 M, kcat/Km(Ammonia) 0.0053 M^-1 s^-1, concentration(D-Xylose) 0.5 M, kcat 0.0021 s^-1
  H+ + NADH + D-Xylose => NAD+ + Xylitol; activated by 2-Fluoroethylamine; concentration(Enzyme) 2e-06 to 1.8e-05 M, concentration(D-Xylose) 0.5 M, concentration(NADH) 0.00023 M, Km(2-Fluoroethylamine) 0.54 M, kcat 0.022 s^-1, kcat/Km(2-Fluoroethylamine) 0.04 M^-1 s^-1, concentration(2-Fluoroethylamine) 0.02 to 0.5 M
  NADH + H+ + D-Xylose => NAD+ + Xylitol; activated by Propargylamine; kcat/Km(Propargylamine) 0.015 M^-1 s^-1, concentration(Propargylamine) 0.02 to 0.5 M, Km(Propargylamine) 0.21 M, kcat 0.003 s^-1, concentration(D-Xylose) 0.5 M, concentration(NADH) 0.00023 M, concentration(Enzyme) 2e-06 to 1.8e-05 M
  D-Xylose + NADH + H+ => NAD+ + Xylitol; activated by 2,2,2-Trifluoroethylamine; kcat/Km(2,2,2-Trifluoroethylamine) 0.0081 M^-1 s^-1, concentration(D-Xylose) 0.5 M, Km(2,2,2-Trifluoroethylamine) 0.2 M, kcat 0.0016 s^-1, concentration(2,2,2-Trifluoroethylamine) 0.02 to 0.5 M, concentration(NADH) 0.00023 M, concentration(Enzyme) 2e-06 to 1.8e-05 M
  H+ + D-Xylose + NADH => NAD+ + Xylitol; activated by Ethylamine; concentration(Enzyme) 2e-06 to 1.8e-05 M, concentration(Ethylamine) 0.5 M, Km(D-Xylose) 1.43 M, concentration(NADH) 0.00023 M, kcat 0.1 s^-1
  D-Xylose + NADH + H+ => NAD+ + Xylitol; activated by Propargylamine; concentration(Propargylamine) 0.02 to 0.5 M, kcat/Km(Propargylamine) 0.013 M^-1 s^-1, concentration(D-Xylose) 0.5 M, concentration(NADH) 0.00023 M, concentration(Enzyme) 2e-06 to 1.8e-05 M
Trichoderma reesei: With NAD(+) or NADP(+) as acceptor (EC 1.1.1), xyl1 (Q876L8). Source: The D-xylose reductase of Hypocrea jecorina is the major aldose reductase in pentose and D-galactose catabolism and necessary for beta-galactosidase and cellulase induction by lactose (PMID 17924946).
  H+ + D-Xylose + NADH => NAD+ + Xylitol; rate law Michaelis-Menten; recombinant; pH 7, 30 °C; Vmax 4.2e-07 ± 9e-08 katal g^-1, concentration(NADH) 1e-05 to 0.0003 M, concentration(D-Xylose) 0.05 M, kcat/Km(NADH) 118 ± 52 M^-1 s^-1, Km(NADH) 0.00026 ± 0.0001 M, kcat 0.031 ± 0.007 s^-1